MNXR160548: PEtransport

Reaction: Phosphatidyl ethanolamine(plasmodium,C18:2,C18:2) [side 1] = Phosphatidyl ethanolamine(plasmodium,C18:2,C18:2) [side 2]
Mass and charge balanced. Transport between compartments.
Compounds:
- Phosphatidyl ethanolamine(plasmodium,C18:2,C18:2) (MNXM1093927; biggM:pe_pf_18_2_18_2)

The same reaction in each source database:
- BiGG PEt_18_2_18_2 (PEtransport): Phosphatidyl ethanolamine(plasmodium,C18:2,C18:2) [cytosol] = Phosphatidyl ethanolamine(plasmodium,C18:2,C18:2) [endoplasmic reticulum]
